Regulon: IdnR regulon
Species: Serratia proteamaculans 568
Database: RegPrecise 3
Biological process: Idonate utilization
Effector: L-idonate; 5-dehydro-D-gluconate
Regulator family: LacI
Regulator locus tag: Spro_3289
Regulog: IdnR - Enterobacteriales
Regulator type: Transcription factor
Regulation mode: activator (repressor)
Size: 3 genes in 2 operons
Method: comparative genomics reconstruction; positions are relative to the first gene's start codon

Regulated operons:
- idnO-idnD. Site: TCACGTTAAAGGTAACAGCT at -121 (score 5.1). Genes: idnO (Spro_3288): 5-keto-D-gluconate 5-reductase (EC 1.1.1.69); idnD (Spro_3287): L-idonate 5-dehydrogenase (EC 1.1.1.264).
- idnR. Site: AGCTGTTACCTTTAACGTGA at -169 (score 5.1). Genes: idnR (Spro_3289): Positive regulator of L-idonate catabolism.
